Pathway figure: The biology of HPV infection and malignant transformation provides several sequential points for HPV recognition
Paper: Detection of transcriptionally active high risk HPV in patients with head and neck squamous cell carcinoma as visualized by a novel E6/E7 mRNA in situ hybridization method. JA Bishop, et al. Am J Surg Pathol. ;36(12):1874-1882. PMC3500437, Figure 5
Candidate Homo sapiens genes, from OCR of the figure and alias matching: TP53, CDKN2A

Caption: The biology of HPV infection and malignant transformation provides several sequential points for HPV recognition. Concurrent evidence for HPV DNA, transcriptional activation, and disruption of key growth regulatory pathways (e.g. retinoblastoma pathway) confirms the presence of clinically and biologically relevant HPV.
